A compound

Properties
Formula: C14H14N4O5S
Exact mass: 350.0685
Mol weight: 350.35

Classification
Pesticides > Pesticides > Herbicides > Sulfonylurea herbicides

Name of this compound: Sulfometuron
KEGG compound C18895

Cross-references
CAS: 74223-56-6
PubChem: 124489567
ChEBI: 82042
